EC 4.2.2.29: peptidoglycan lytic transglycosylase

Reaction catalysed:
- a peptidoglycan chain = a peptidoglycan chain with N-acetyl-1,6-anhydromuramyl-[peptide] at the reducing end + a peptidoglycan chain with N-acetylglucosamine at the non-reducing end
Other names: endolytic murein transglycosylase; endolytic transglycosylase; lytic murein transglycosylase; lytic transglycosylase
Comments:
- A group of bacterial enzymes that catalyze the non-hydrolytic cleavage of peptidoglycan (PG).
- The enzymes fragment the polysaccharide chain at the beta-1,4-glycosidic bond between N-acetylmuramic acid and N-acetylglucosamine residues by an intramolecular cyclization of the N-acetylmuramyl moiety to yield a 1,6-anhydro-N-acetyl-beta-D-muramyl product.
- Includes endolytic transglycosylase activity that fragments the glycan chain internally and exolytic transgylcosylase activity that cleaves a terminal disaccharide from the end of the glycan strand.
- The MtlG enzyme of Gram-negative bacteria may function to regulate glycan strand length within the PG polymer.
Class: Lyases (EC 4.-.-.-) > Carbon-oxygen lyases (EC 4.2.-.-) > Acting on polysaccharides (EC 4.2.2.-)

Swiss-Prot proteins (5 in 5 organisms):
- Bacillus subtilis (strain 168): mltG (O34758)
- Escherichia coli (strain K12): mltG (P28306)
- Haemophilus influenzae (strain ATCC 51907 / DSM 11121 / KW20 / Rd): mltG (P44720)
- Streptococcus pneumoniae (strain ATCC BAA-255 / R6): mltG (Q8CYJ8)
- Streptococcus pneumoniae serotype 2 (strain D39 / NCTC 7466): mltG (A0A0H2ZLQ1)
